One subsystem of iJN746, a genome-scale metabolic model of Pseudomonas putida KT2440: 9 reactions and 9 genes.

- D-Ribulose 5-phosphate => 3,4-dihydroxy-2-butanone 4-phosphate + Formate + H+ in the cytosol. 3,4-Dihydroxy-2-butanone-4-phosphate synthase (EC 4.1.99.12), encoded by ribBA-2 [PP_3813] or ribBA-1 [PP_0516] or ribB [PP_0530].
- 4-(1-D-Ribitylamino)-5-aminouracil + 3,4-dihydroxy-2-butanone 4-phosphate => 6,7-Dimethyl-8-(1-D-ribityl)lumazine + 2 H2O + Phosphate in the cytosol. Riboflavin synthase (EC 2.5.1.9, 2.5.1.78), encoded by ribH [PP_0517].
- 2 6,7-Dimethyl-8-(1-D-ribityl)lumazine => 4-(1-D-Ribitylamino)-5-aminouracil + Riboflavin in the cytosol. Riboflavin synthase (EC 2.5.1.9), encoded by ribE-1 [PP_0515].
- ATP + Riboflavin => ADP + FMN + H+ in the cytosol. Riboflavin kinase (EC 2.7.1.26), encoded by ribF [PP_0602].
- ATP + FMN + H+ => Flavin adenine dinucleotide oxidized + Diphosphate in the cytosol. FMN adenylyltransferase (EC 2.7.7.2), encoded by ribF [PP_0602].
- GTP + 3 H2O => 2 5 Diamino 6 hydroxy 4 5 phosphoribosylamino pyrimidine + Formate + 2 H+ + Diphosphate in the cytosol. GTP cyclohydrolase II, encoded by ribBA-1 [PP_0516] or ribA [PP_0522] or ribBA-2 [PP_3813].
- 2 5 Diamino 6 hydroxy 4 5 phosphoribosylamino pyrimidine + H2O + H+ => 5-Amino-6-(5'-phosphoribosylamino)uracil + Ammonium in the cytosol. Diaminohydroxyphosphoribosylaminopyrimidine deaminase, encoded by ribD [PP_0514].
- 5-Amino-6-(5'-phosphoribosylamino)uracil + H+ + Nicotinamide adenine dinucleotide phosphate - reduced => 5-Amino-6-(5'-phosphoribitylamino)uracil + Nicotinamide adenine dinucleotide phosphate in the cytosol. 5-amino-6-(5-phosphoribosylamino)uracil reductase (EC 1.1.1.193), encoded by ribD [PP_0514].
- 5-Amino-6-(5'-phosphoribitylamino)uracil + H2O => 4-(1-D-Ribitylamino)-5-aminouracil + Phosphate in the cytosol. Pyrimidine phosphatase (EC 3.1.3.104, 3.1.3.-), encoded by aceK [PP_4565].

Subsystem: Riboflavin Metabolism